Sideroflexin-5 (gene SFXN5, UniProt Q8TD22, HMDBP08695)

Organism: Homo sapiens
Location: Mitochondrion membrane; Multi-pass membrane protein
General function: Involved in cation transmembrane transporter activity
Specific function: Transports citrate. Potential iron transporter
Domains: Mtc (PF03820)

Associated metabolites:
Fe2+

Gene Ontology:
Component: membrane; cell part
Function: ion transmembrane transporter activity; substrate-specific transmembrane transporter activity; transmembrane transporter activity; cation transmembrane transporter activity; transporter activity
Process: transmembrane transport; establishment of localization; cation transport; ion transport; transport

References:
PMID 14702039, PMID 15815621, PMID 15489334, PMID 12039050